Reaction: 2 S-adenosyl-L-homocysteine (MNXM1102167) + H(+) (MNXM1) + NADP(+) (MNXM5) + 2 [Methionine synthase]-methylcob(III)alamin (MNXM741430) = 2 S-adenosyl-L-methionine (MNXM1363767) + 2 [Methionine synthase]-cob(II)alamin (MNXM732142) + NADPH (MNXM738702)
Mass and charge balanced.
Compounds:
- S-adenosyl-L-homocysteine (MNXM1102167; chebi:57856), C14H20N6O5S, charge 0, SMILES NC1=NC=NC2=C1N=CN2[C@@H]1O[C@H](CSCC[C@H]([NH3+])C(=O)[O-])[C@@H](O)[C@H]1O
- H(+) (MNXM1; mnx:PROTON), H, charge 1, SMILES [H+]
- NADP(+) (MNXM5; chebi:58349), C21H25N7O17P3, charge -3, SMILES NC(=O)C1=CC=C[N+]([C@@H]2O[C@H](COP(=O)([O-])OP(=O)([O-])OC[C@H]3O[C@@H](N4C=NC5=C4N=CN=C5N)[C@H](OP(=O)([O-])[O-])[C@@H]3O)[C@@H](O)[C@H]2O)=C1
- [Methionine synthase]-methylcob(III)alamin (MNXM741430; keggC:C06410), C70H100CoN17O16P*2, charge 1, SMILES [*]NC(=O)[C@H](CC1=CN=CN1)NC([*])=O.C[Co+]N1/C2=C(/C)C3=N/C(=C\C4=N/C(=C(/C)C5=N[C@@](C)(C1[C@H](CC(N)=O)[C@@]2(C)CCC(=O)NC[C@@H](C)OP(=O)(O)O[C@H]1[C@@H](O)[C@@H](N2C=NC6=C2C=C(C)C(C)=C6)O[C@@H]1CO)[C@@](C)(CC(N)=O)[C@@H]5CCC(N)=O)[C@@](C)(CC(N)=O)[C@@H]4CCC(N)=O)C(C)(C)[C@@H]3CCC(N)=O
- S-adenosyl-L-methionine (MNXM1363767; chebi:59789), C15H23N6O5S, charge 1, SMILES C[S+](CC[C@H]([NH3+])C(=O)[O-])C[C@H]1O[C@@H](N2C=NC3=C2N=CN=C3N)[C@H](O)[C@@H]1O
- [Methionine synthase]-cob(II)alamin (MNXM732142; keggC:C06409), C69H97CoN17O16P*2, charge 1, SMILES [*]NC(=O)[C@H](CC1=CN=CN1)NC([*])=O.CC1=CC2=C(C=C1C)N([C@H]1O[C@H](CO)[C@@H](OP(=O)(O)O[C@H](C)CNC(=O)CC[C@@]3(C)/C4=C(\C)C5=N/C(=C\C6=N/C(=C(/C)C7=N[C@@](C)(C([C@@H]3CC(N)=O)N4[Co+])[C@@](C)(CC(N)=O)[C@@H]7CCC(N)=O)[C@@](C)(CC(N)=O)[C@@H]6CCC(N)=O)C(C)(C)[C@@H]5CCC(N)=O)[C@H]1O)C=N2
- NADPH (MNXM738702; chebi:57783), C21H26N7O17P3, charge -4, SMILES NC(=O)C1=CN([C@@H]2O[C@H](COP(=O)([O-])OP(=O)([O-])OC[C@H]3O[C@@H](N4C=NC5=C4N=CN=C5N)[C@H](OP(=O)([O-])[O-])[C@@H]3O)[C@@H](O)[C@H]2O)C=CC1

The same reaction in each source database:
- KEGG: 2 S-Adenosyl-L-methionine + 2 [Methionine synthase]-cob(II)alamin + NADPH + H+ <=> 2 [Methionine synthase]-methylcob(III)alamin + 2 S-Adenosyl-L-homocysteine + NADP+

Names: [methionine synthase]-methylcob(I)alamin,S-adenosylhomocysteine:NADP+ oxidoreductase; [methionine synthase] reductase
EC numbers: 1.16.1.8 ([methionine synthase] reductase)
Source identifiers: KEGG R05182
MetaNetX MNXR149166
